Closslinking of envoplakin, periplakin and involucrin
KEGG network element N01923, Homo sapiens
Type: Reference

## Definition
IVL -- TGM1,TGM5 -> (IVL+EVPL+PPL)

## Steps
1) IVL is converted or moved to (IVL+EVPL+PPL) by TGM1,TGM5.

## Genes
  IVL; involucrin (GeneID 3713)
  TGM1; transglutaminase 1 (GeneID 7051)
  TGM5; transglutaminase 5 (GeneID 9333)
  EVPL; envoplakin (GeneID 2125)
  PPL; periplakin (GeneID 5493)

## Network maps
  Cornified envelope formation (nt06545)

## Pathways
  Cornified envelope formation (hsa04382)

## Diseases
  Autosomal recessive congenital ichthyosis (H00734)
  Peeling skin syndrome (H00737)

## References
  Ishitsuka Y and Roop DR. Loricrin: Past, Present, and Future. Int J Mol Sci 21:ijms21072271 (2020) doi:10.3390/ijms21072271
  Egawa G and Kabashima K. Barrier dysfunction in the skin allergy. Allergol Int 67:3-11 (2018) doi:10.1016/j.alit.2017.10.002
